Organism: Homo sapiens

Regulation collected from pathway and interaction resources:
- BIRC6+RPS27A complex activates [this gene product] [SIGNOR; PMID 34199813]
- BIRC6+UBA52 complex activates [this gene product] [SIGNOR; PMID 34199813]
- BIRC6+UBB complex activates [this gene product] [SIGNOR; PMID 34199813]
- BIRC6+UBC complex activates [this gene product] [SIGNOR; PMID 34199813]
- RPS27A+UBE2A complex activates [this gene product] [SIGNOR; PMID 34199813]
- RPS27A+UBE2B complex activates [this gene product] [SIGNOR; PMID 34199813]
- RPS27A+UBE2C complex activates [this gene product] [SIGNOR; PMID 34199813]
- RPS27A+UBE2D1 complex activates [this gene product] [SIGNOR; PMID 34199813]
- RPS27A+UBE2D2 complex activates [this gene product] [SIGNOR; PMID 34199813]
- RPS27A+UBE2D3 complex activates [this gene product] [SIGNOR; PMID 34199813]
- RPS27A+UBE2D4 complex activates [this gene product] [SIGNOR; PMID 34199813]
- RPS27A+UBE2E1 complex activates [this gene product] [SIGNOR; PMID 34199813]
- RPS27A+UBE2E2 complex activates [this gene product] [SIGNOR; PMID 34199813]
- RPS27A+UBE2E3 complex activates [this gene product] [SIGNOR; PMID 34199813]
- RPS27A+UBE2G1 complex activates [this gene product] [SIGNOR; PMID 34199813]
- RPS27A+UBE2G2 complex activates [this gene product] [SIGNOR; PMID 34199813]
- RPS27A+UBE2H complex activates [this gene product] [SIGNOR; PMID 34199813]
- RPS27A+UBE2I complex activates [this gene product] [SIGNOR; PMID 34199813]
- RPS27A+UBE2J1 complex activates [this gene product] [SIGNOR; PMID 34199813]
- RPS27A+UBE2J2 complex activates [this gene product] [SIGNOR; PMID 34199813]
- RPS27A+UBE2K complex activates [this gene product] [SIGNOR; PMID 34199813]
- RPS27A+UBE2L3 complex activates [this gene product] [SIGNOR; PMID 34199813]
- RPS27A+UBE2L5 complex activates [this gene product] [SIGNOR; PMID 34199813]
- RPS27A+UBE2L6 complex activates [this gene product] [SIGNOR; PMID 34199813]
- RPS27A+UBE2M complex activates [this gene product] [SIGNOR; PMID 34199813]
- RPS27A+UBE2N complex activates [this gene product] [SIGNOR; PMID 34199813]
- RPS27A+UBE2NL complex activates [this gene product] [SIGNOR; PMID 34199813]
- RPS27A+UBE2Q1 complex activates [this gene product] [SIGNOR; PMID 34199813]
- RPS27A+UBE2Q2 complex activates [this gene product] [SIGNOR; PMID 34199813]
- RPS27A+UBE2R2 complex activates [this gene product] [SIGNOR; PMID 34199813]
- RPS27A+UBE2S complex activates [this gene product] [SIGNOR; PMID 34199813]
- RPS27A+UBE2T complex activates [this gene product] [SIGNOR; PMID 34199813]
- RPS27A+UBE2U complex activates [this gene product] [SIGNOR; PMID 34199813]
- RPS27A+UBE2V1 complex activates [this gene product] [SIGNOR; PMID 34199813]
- RPS27A+UBE2V2 complex activates [this gene product] [SIGNOR; PMID 34199813]
- RPS27A+UBE2W complex activates [this gene product] [SIGNOR; PMID 34199813]
- RPS27A+UBE2Z complex activates [this gene product] [SIGNOR; PMID 34199813]
- UBA52+UBE2A complex activates [this gene product] [SIGNOR; PMID 34199813]
- UBA52+UBE2B complex activates [this gene product] [SIGNOR; PMID 34199813]
- UBA52+UBE2C complex activates [this gene product] [SIGNOR; PMID 34199813]
- UBA52+UBE2D1 complex activates [this gene product] [SIGNOR; PMID 34199813]
- UBA52+UBE2D2 complex activates [this gene product] [SIGNOR; PMID 34199813]
- UBA52+UBE2D3 complex activates [this gene product] [SIGNOR; PMID 34199813]
- UBA52+UBE2D4 complex activates [this gene product] [SIGNOR; PMID 34199813]
- UBA52+UBE2E1 complex activates [this gene product] [SIGNOR; PMID 34199813]
- UBA52+UBE2E2 complex activates [this gene product] [SIGNOR; PMID 34199813]
- UBA52+UBE2E3 complex activates [this gene product] [SIGNOR; PMID 34199813]
- UBA52+UBE2G1 complex activates [this gene product] [SIGNOR; PMID 34199813]
- UBA52+UBE2G2 complex activates [this gene product] [SIGNOR; PMID 34199813]
- UBA52+UBE2H complex activates [this gene product] [SIGNOR; PMID 34199813]
- UBA52+UBE2I complex activates [this gene product] [SIGNOR; PMID 34199813]
- UBA52+UBE2J1 complex activates [this gene product] [SIGNOR; PMID 34199813]
- UBA52+UBE2J2 complex activates [this gene product] [SIGNOR; PMID 34199813]
- UBA52+UBE2K complex activates [this gene product] [SIGNOR; PMID 34199813]
- UBA52+UBE2L3 complex activates [this gene product] [SIGNOR; PMID 34199813]
- UBA52+UBE2L5 complex activates [this gene product] [SIGNOR; PMID 34199813]
- UBA52+UBE2L6 complex activates [this gene product] [SIGNOR; PMID 34199813]
- UBA52+UBE2M complex activates [this gene product] [SIGNOR; PMID 34199813]
- UBA52+UBE2N complex activates [this gene product] [SIGNOR; PMID 34199813]
- UBA52+UBE2NL complex activates [this gene product] [SIGNOR; PMID 34199813]
- UBA52+UBE2Q1 complex activates [this gene product] [SIGNOR; PMID 34199813]
- UBA52+UBE2Q2 complex activates [this gene product] [SIGNOR; PMID 34199813]
- UBA52+UBE2R2 complex activates [this gene product] [SIGNOR; PMID 34199813]
- UBA52+UBE2S complex activates [this gene product] [SIGNOR; PMID 34199813]
- UBA52+UBE2T complex activates [this gene product] [SIGNOR; PMID 34199813]
- UBA52+UBE2U complex activates [this gene product] [SIGNOR; PMID 34199813]
- UBA52+UBE2V1 complex activates [this gene product] [SIGNOR; PMID 34199813]
- UBA52+UBE2V2 complex activates [this gene product] [SIGNOR; PMID 34199813]
- UBA52+UBE2W complex activates [this gene product] [SIGNOR; PMID 34199813]
- UBA52+UBE2Z complex activates [this gene product] [SIGNOR; PMID 34199813]
- UBB+UBE2A complex activates [this gene product] [SIGNOR; PMID 34199813]
- UBB+UBE2B complex activates [this gene product] [SIGNOR; PMID 34199813]
- UBB+UBE2C complex activates [this gene product] [SIGNOR; PMID 34199813]
- UBB+UBE2D1 complex activates [this gene product] [SIGNOR; PMID 34199813]
- UBB+UBE2D2 complex activates [this gene product] [SIGNOR; PMID 34199813]
- UBB+UBE2D3 complex activates [this gene product] [SIGNOR; PMID 34199813]
- UBB+UBE2D4 complex activates [this gene product] [SIGNOR; PMID 34199813]
- UBB+UBE2E1 complex activates [this gene product] [SIGNOR; PMID 34199813]
- UBB+UBE2E2 complex activates [this gene product] [SIGNOR; PMID 34199813]
- UBB+UBE2E3 complex activates [this gene product] [SIGNOR; PMID 34199813]
- UBB+UBE2G1 complex activates [this gene product] [SIGNOR; PMID 34199813]
- UBB+UBE2G2 complex activates [this gene product] [SIGNOR; PMID 34199813]
- UBB+UBE2H complex activates [this gene product] [SIGNOR; PMID 34199813]
- UBB+UBE2I complex activates [this gene product] [SIGNOR; PMID 34199813]
- UBB+UBE2J1 complex activates [this gene product] [SIGNOR; PMID 34199813]
- UBB+UBE2J2 complex activates [this gene product] [SIGNOR; PMID 34199813]
- UBB+UBE2K complex activates [this gene product] [SIGNOR; PMID 34199813]
- UBB+UBE2L3 complex activates [this gene product] [SIGNOR; PMID 34199813]
- UBB+UBE2L5 complex activates [this gene product] [SIGNOR; PMID 34199813]
- UBB+UBE2L6 complex activates [this gene product] [SIGNOR; PMID 34199813]
- UBB+UBE2M complex activates [this gene product] [SIGNOR; PMID 34199813]
- UBB+UBE2N complex activates [this gene product] [SIGNOR; PMID 34199813]
- UBB+UBE2NL complex activates [this gene product] [SIGNOR; PMID 34199813]
- UBB+UBE2Q1 complex activates [this gene product] [SIGNOR; PMID 34199813]
- UBB+UBE2Q2 complex activates [this gene product] [SIGNOR; PMID 34199813]
- UBB+UBE2R2 complex activates [this gene product] [SIGNOR; PMID 34199813]
- UBB+UBE2S complex activates [this gene product] [SIGNOR; PMID 34199813]
- UBB+UBE2T complex activates [this gene product] [SIGNOR; PMID 34199813]
- UBB+UBE2U complex activates [this gene product] [SIGNOR; PMID 34199813]
- UBB+UBE2V1 complex activates [this gene product] [SIGNOR; PMID 34199813]
- UBB+UBE2V2 complex activates [this gene product] [SIGNOR; PMID 34199813]
- UBB+UBE2W complex activates [this gene product] [SIGNOR; PMID 34199813]
- UBB+UBE2Z complex activates [this gene product] [SIGNOR; PMID 34199813]
- UBC+UBE2A complex activates [this gene product] [SIGNOR; PMID 34199813]
- UBC+UBE2B complex activates [this gene product] [SIGNOR; PMID 34199813]
- UBC+UBE2C complex activates [this gene product] [SIGNOR; PMID 34199813]
- UBC+UBE2D1 complex activates [this gene product] [SIGNOR; PMID 34199813]
- UBC+UBE2D2 complex activates [this gene product] [SIGNOR; PMID 34199813]
- UBC+UBE2D3 complex activates [this gene product] [SIGNOR; PMID 34199813]
- UBC+UBE2D4 complex activates [this gene product] [SIGNOR; PMID 34199813]
- UBC+UBE2E1 complex activates [this gene product] [SIGNOR; PMID 34199813]
- UBC+UBE2E2 complex activates [this gene product] [SIGNOR; PMID 34199813]
- UBC+UBE2E3 complex activates [this gene product] [SIGNOR; PMID 34199813]
- UBC+UBE2G1 complex activates [this gene product] [SIGNOR; PMID 34199813]
- UBC+UBE2G2 complex activates [this gene product] [SIGNOR; PMID 34199813]
- UBC+UBE2H complex activates [this gene product] [SIGNOR; PMID 34199813]
- UBC+UBE2I complex activates [this gene product] [SIGNOR; PMID 34199813]
- UBC+UBE2J1 complex activates [this gene product] [SIGNOR; PMID 34199813]
- UBC+UBE2J2 complex activates [this gene product] [SIGNOR; PMID 34199813]
- UBC+UBE2K complex activates [this gene product] [SIGNOR; PMID 34199813]
- UBC+UBE2L3 complex activates [this gene product] [SIGNOR; PMID 34199813]
- UBC+UBE2L5 complex activates [this gene product] [SIGNOR; PMID 34199813]
- UBC+UBE2L6 complex activates [this gene product] [SIGNOR; PMID 34199813]
- UBC+UBE2M complex activates [this gene product] [SIGNOR; PMID 34199813]
- UBC+UBE2N complex activates [this gene product] [SIGNOR; PMID 34199813]
- UBC+UBE2NL complex activates [this gene product] [SIGNOR; PMID 34199813]
- UBC+UBE2Q1 complex activates [this gene product] [SIGNOR; PMID 34199813]
- UBC+UBE2Q2 complex activates [this gene product] [SIGNOR; PMID 34199813]
- UBC+UBE2R2 complex activates [this gene product] [SIGNOR; PMID 34199813]
- UBC+UBE2S complex activates [this gene product] [SIGNOR; PMID 34199813]
- UBC+UBE2T complex activates [this gene product] [SIGNOR; PMID 34199813]
- UBC+UBE2U complex activates [this gene product] [SIGNOR; PMID 34199813]
- UBC+UBE2V1 complex activates [this gene product] [SIGNOR; PMID 34199813]
- UBC+UBE2V2 complex activates [this gene product] [SIGNOR; PMID 34199813]
- UBC+UBE2W complex activates [this gene product] [SIGNOR; PMID 34199813]
- UBC+UBE2Z complex activates [this gene product] [SIGNOR; PMID 34199813]
- FOXP3 (Forkhead box protein P3) regulates transcription of [this gene product] [HTRIdb; PMID 20554955]

Intercellular roles and location: intracellular

Target: WDSUB1
Identifier: Q8N9V3
Protein name: WD repeat, SAM and U-box domain-containing protein 1